A human signalling or metabolic network element (an asterisk marks a variant)

[Definition]
Caspase -> SPHK -> S1P -- S1PR1 -> NFAT => HIF1 => EPO

[Steps]
(1) Caspase (CASP3, CASP7, CASP1) activates SPHK (SPHK1, SPHK2).
(2) SPHK leads to S1P (Sphingosine 1-phosphate).
(3) S1P binds S1PR1.
(4) S1PR1 activates NFAT (NFATC1, NFATC2, NFATC3, NFATC4).
(5) NFAT induces expression of HIF1 (HIF1A+ARNT).
(6) HIF1 induces expression of EPO.

[Metabolites]
Sphingosine 1-phosphate (C06124)

[Genes]
CASP3; caspase 3 (GeneID 836)
CASP7; caspase 7 (GeneID 840)
CASP1; caspase 1 (GeneID 834)
SPHK1; sphingosine kinase 1 (GeneID 8877)
SPHK2; sphingosine kinase 2 (GeneID 56848)
S1PR1; sphingosine-1-phosphate receptor 1 (GeneID 1901)
NFATC1; nuclear factor of activated T cells 1 (GeneID 4772)
NFATC2; nuclear factor of activated T cells 2 (GeneID 4773)
NFATC3; nuclear factor of activated T cells 3 (GeneID 4775)
NFATC4; nuclear factor of activated T cells 4 (GeneID 4776)
HIF1A; hypoxia inducible factor 1 subunit alpha (GeneID 3091)
ARNT; aryl hydrocarbon receptor nuclear translocator (GeneID 405)
EPO; erythropoietin (GeneID 2056)

This network is Find-me signal (S1P).
KEGG network element N01750, Homo sapiens
Type: Reference

[Network maps]
Efferocytosis (nt06535)

[Pathways]
Efferocytosis (hsa04148)

[References]
Li Y et al. Macrophage Efferocytosis in Cardiac Pathophysiology and Repair. Shock 55:177-188 (2021) doi:10.1097/SHK.0000000000001625
Luo B et al. Erythropoeitin Signaling in Macrophages Promotes Dying Cell Clearance and Immune Tolerance. Immunity 44:287-302 (2016) doi:10.1016/j.immuni.2016.01.002
Weigert A et al. Cleavage of sphingosine kinase 2 by caspase-1 provokes its release from apoptotic cells. Blood 115:3531-40 (2010) doi:10.1182/blood-2009-10-243444
